Ribose-5-phosphate isomerase A (gene RPIA, UniProt Q8DZC6, HMDBP14157); also called Phosphoriboisomerase A, PRI

Organism: Streptococcus agalactiae 2603V/R
EC: 5.3.1.6
Specific function: Catalyzes the reversible conversion of ribose-5-phosphate to ribulose 5-phosphate.
Domains: Rib_5-P_isom_A (PF06026)

Pathways
Biosynthesis of amino acids (map01230); Biosynthesis of secondary metabolites (map01110); Carbon metabolism (map01200); Microbial metabolism in diverse environments (map01120); Pentose phosphate pathway (map00030)

Associated metabolites
ribose-5-phosphate

Gene Ontology
Biological process: pentose-phosphate shunt, non-oxidative branch
Molecular function: ribose-5-phosphate isomerase activity

References
PMID 12200547